# SCN7A-SCNB3 complex

Organism: Homo sapiens
Source: CORUM
Cell line: HEK293 cells
Purification: electron microscopy
Reference: PMID 35301303

Evidence suggests that NaX (SCN7A) may contribute to Na+ homeostasis and NaX shows restricted expression in a brain area that specializes in monitoring blood composition. NaX-knockout mice ingest salt despite dehydration and are resistant to hypertension caused by elevated Na+ levels.

Subunits (2):
- SCN7A (sodium voltage-gated channel alpha subunit 7): Sodium channel protein type 7 subunit alpha
- SCN3B (sodium voltage-gated channel beta subunit 3): Sodium channel regulatory subunit beta-3

Functions: regulation of sodium ion transport; sodium channel regulator activity; sodium ion transmembrane transport
